SynGO synapse annotation of Kcnma1
Organism: Rattus norvegicus
Type: Gene Ontology causal activity model
Rationale: WC recording of effect of blocking BK channel on AP. 22/11/2017 Pim - The BL channel is channel activated by voltage and by intracellular calcium: " Whole-cell, intracellular, and field-potential recordings from CA1 pyramidal cells showed that the presynaptic BK channels are activated by calcium influx and can contribute to repolarization of the presynaptic action potential (AP) and negative feedback control of Ca2+ influx and transmitter release. " I have selected term ligand-gated ion channel ... where I considered Ca as the ligand.. Experimental description: Subjects. Male Wistar rats (Möllegaard, Ejby, Denmark) were deeply anesthetized with halothane before decapitation or fixation. Adult rats (6-10 weeks old) were used for morphological studies; 4- to 6-week-old rats were used for electrophysiology experiments. The care and use of animals were in accordance with institutional guidelines.
Gene products: Kcnma1

Annotated activities:
1. ligand-gated monoatomic ion channel activity involved in regulation of presynaptic membrane potential, enabled by Kcnma1 [patch-clamp recording, pharmacological assay: PMID 11739569]
   occurs in: glutamatergic synapse (part of hippocampal formation) [PMID 11739569]